A KEGG ortholog group

[Functional classification]
KEGG Orthology (KO) > Brite Hierarchies > Protein families: genetic information processing > Ribosome biogenesis
Ribosome biogenesis > Eukaryotic type > 90S particles > U3 small nucleolar RNA-associated proteins

This ortholog is U3 small nucleolar RNA-associated protein 20.
KEGG ortholog K14772
Symbol: UTP20

[Genes in model organisms]
Homo sapiens (human): UTP20
Mus musculus (house mouse): Utp20
Drosophila melanogaster (fruit fly): CG4554
Caenorhabditis elegans (nematode): utp-20
Saccharomyces cerevisiae (budding yeast): UTP20
Arabidopsis thaliana (thale cress): AT4G30990
Rattus norvegicus (rat): Utp20
Danio rerio (zebrafish): utp20
Schizosaccharomyces pombe (fission yeast): utp20
Oryza sativa japonica (Japanese rice): 107279412

[References]
Wang Y et al. Human 1A6/DRIM, the homolog of yeast Utp20, functions in the 18S rRNA processing. Biochim Biophys Acta 1773:863-8 (2007) doi:10.1016/j.bbamcr.2007.04.002
Dez C et al. Roles of the HEAT repeat proteins Utp10 and Utp20 in 40S ribosome maturation. RNA 13:1516-27 (2007) doi:10.1261/rna.609807
